Regulated entity: SNUPN
Type: protein
Organism: Homo sapiens
Identifier: O95149
Protein name: Snurportin-1

Curated causal relations that act on it:
MEX3B (RNA-binding protein MEX3B) destabilizes SNUPN by polyubiquitination.
  Evidence (PMID 24326307; Homo sapiens, HeLa cell): HOTAIR associates with E3 ubiquitin ligases bearing RNA-binding domains, Dzip3 and Mex3b, as well as with their respective ubiquitination substrates, Ataxin-1 and Snurportin-1. In this manner, HOTAIR facilitates the ubiquitination of Ataxin-1 by Dzip3 and Snurportin-1 by Mex3b in cells and in vitro, and accelerates their degradation.